peptidoglycan recycling I

Organism: Escherichia coli K-12 MG1655
Source: EcoCyc 27.1

Identifier: PWY0-1261
Synonyms: 1,6-anhydro-N-acetylmuramic acid recycling I; cell wall recycling I; anhydromuropeptides recycling I
Pathway class: Anhydromuropeptide Recycling
Linked pathways: D-glucosamine-6-phosphate -> N-acetylglucosamine degradation I; GlcNAc-1,6-anhMurNAc-L-Ala-γ-D-Glu-DAP-D-Ala -> H+ [out] + GlcNAc-1,6-anhMurNAc-L-Ala-γ-D-Glu-DAP-D-Ala [out] <=> H+ [in] + GlcNAc-1,6-anhMurNAc-L-Ala-γ-D-Glu-DAP-D-Ala [in]; UDP-N-acetyl-α-D-glucosamine -> UDP-N-acetylmuramoyl-pentapeptide biosynthesis I (meso-diaminopimelate containing); UDP-N-acetyl-α-D-muramoyl-L-alanyl-γ-D-glutamyl-meso-2,6-diaminopimelate -> UDP-N-acetylmuramoyl-pentapeptide biosynthesis I (meso-diaminopimelate containing); N-acetyl-β-muramate 6-phosphate -> an [HPr protein]-Nπ-phospho-L-histidine [in] + N-acetylmuramate [out] => N-acetyl-β-muramate 6-phosphate [in] + an [HPr]-L-histidine [in]
Evidence: experimental
References: PMID 16452451

Summary:
Anhydromuropeptides (mainly GlcNAc-1,6-anhMurNAc-L-Ala-γ-D-Glu-DAP-D-Ala) are steadily released during growth by lytic transglycosylases and endopeptidases and imported back into the cytoplasm for recycling. During bacterial growth, a very large proportion of the peptidoglycan polymer is degraded and reused in a process termed cell wall recycling. For example, the Gram-negative bacterium Escherichia coli recovers about half of its cell wall within one generation [PMID 18535144, 23163477].

The anhydromuropeptides are imported by the ampG-encoded muropeptide:H+ symporter. Once inside the cytoplasm, the anhydromuropeptides are hydrolyzed by EC 3.5.1.28 (ampD), EC 3.2.1.52 (nagZ) and murein tetrapeptide carboxypeptidase (ldcA), yielding N-acetyl-β-D-glucosamine, 1,6-anhydro-N-acetyl-β-muramate, L-alanyl-γ-D-glutamyl-meso-diaminopimelate and D-alanine [PMID 3891732].

1,6-anhydro-N-acetyl-β-muramate is phosphorylated by EC 2.7.1.170 (anmK) and then converted into N-acetyl-D-glucosamine-6-phosphate by EC 4.2.1.126 (murQ). This is a branch point, as this compound could be directed either for further degradation (see pathways of N-acetylglucosamine degradation) or for recycling into new peptidoglycan monomers, as described in this pathway [PMID 15901686, 15983044]. The final product of this pathway, UDP-N-acetyl-α-D-muramate, is one of the precursors for peptidoglycan biosynthesis.

The tripeptide L-alanyl-γ-D-glutamyl-meso-diaminopimelate, which is generated by EC 3.4.17.13, can be degraded further, as described in muropeptide degradation. However, the vast majority is recycled by muropeptide ligase (mpl). This enzyme is a dedicated recycling enzyme that attaches the recovered Ala-Glu-DAP tripeptide to UDP-N-acetyl-α-D-muramate, thereby substituting three amino acid ligases of the peptidoglycan de novo biosynthetic pathway [PMID 8808921].

Although exogenously provided 1,6-anhydro-N-acetyl-β-muramate can be taken up by Escherichia coli, it can not serve as the sole source of carbon for growth, suggesting that it may be toxic to the cell [PMID 16452451].

Reaction steps:
1. a mature peptidoglycan(n) (meso-DAP containing) => a mature peptidoglycan(n) (meso-DAP containing) + GlcNAc-1,6-anhMurNAc-L-Ala-γ-D-Glu-DAP-D-Ala (EC 4.2.2; RXN-17391; location: periplasmic space (sensu Gram-negative Bacteria))
   enzyme: peptidoglycan lytic exotransglycosylase, encoded by mltB (b2701), mltD (b0211), emtA (b1193); evidence: experimental, PMID 23421439
   enzyme: peptidoglycan lytic exotransglycosylase, encoded by mltC (b2963); evidence: experimental, PMID 23421439, 9158737
   enzyme: peptidoglycan lytic exotransglycosylase, encoded by mltA (b2813); evidence: experimental, PMID 23421439, 8288527
   enzyme: peptidoglycan lytic exotransglycosylase, encoded by mltF (b2558); evidence: experimental, PMID 18234673, 23421439
   enzyme: peptidoglycan lytic exotransglycosylase, encoded by slt (b4392); evidence: experimental, PMID 23421439, 7018908, 357
2. H+ [out] + GlcNAc-1,6-anhMurNAc-L-Ala-γ-D-Glu-DAP-D-Ala [out] <=> H+ [in] + GlcNAc-1,6-anhMurNAc-L-Ala-γ-D-Glu-DAP-D-Ala [in] (TRANS-RXN0-226; location: inner membrane (sensu Gram-negative Bacteria))
   enzyme: transport of GlcNAc-1,6-anhMurNAc-L-Ala-γ-D-Glu-DAP-D-Ala, encoded by ampG (b0433); evidence: experimental, PMID 12426329
3. GlcNAc-1,6-anhMurNAc-L-Ala-γ-D-Glu-DAP-D-Ala + H2O => N-acetyl-β-D-glucosamine(anhydrous)-N-acetylmuramate + L-alanyl-γ-D-glutamyl-meso-2,6-diaminopimeloyl-D-alanine (EC 3.5.1.28; RXN0-5225)
   enzyme: anhydro-N-acetylmuramoyl-L-alanine amidase, encoded by amiD (b0867); cofactors: Zn2+; evidence: computational, experimental, PMID 17526703
   enzyme: 1,6-anhydro-N-acetylmuramoyl-L-alanine amidase, encoded by ampD (b0110); Km GlcNAc-1,6-anhMurNAc-L-Ala-γ-D-Glu-DAP-D-Ala-D-Ala 1760 µM; kcat GlcNAc-1,6-anhMurNAc-L-Ala-γ-D-Glu-DAP-D-Ala-D-Ala 0.4 /s; evidence: experimental, PMID 19309146
4. N-acetyl-β-D-glucosamine(anhydrous)-N-acetylmuramate + H2O => N-acetyl-D-glucosamine + 1,6-anhydro-N-acetyl-β-muramate (EC 3.2.1.52; RXN0-5226)
   enzyme: β-N-acetylglucosaminidase, encoded by nagZ (b1107); inhibited by a bulgecin, N-acetylglucosaminolactone, N-acetylmuramate, N-acetyl-β-D-glucosamine; Km N-acetyl-β-D-glucosamine(anhydrous)-N-acetylmuramate 35 µM; evidence: experimental, PMID 1377, 10940025, 10978324. Note: The enzyme was first purified from E. coli B [PMID 14233605].  The enzyme was assayed using p-nitrophenyl-β-D-2-acetamido-2-deoxyglucopyranoside (PNP-β-GlcNAc) as a chromogenic substrate [PMID 1377, 10978324]. The Km for PNP-β-GlcNAc is 310 µM [PMID 10978324].  The Km is 32 µM for anhydro-disaccharide-tetrapeptide and 29 µM for anhydro-disaccharide-tripeptide [PMID 10978324].
5. 1,6-anhydro-N-acetyl-β-muramate + ATP + H2O => H+ + N-acetyl-β-muramate 6-phosphate + ADP (EC 2.7.1.170; RXN0-4621)
   enzyme: anhydro-N-acetylmuramic acid kinase, encoded by anmK (b1640); cofactors: Mg2+; inhibited by ADP; Km 1,6-anhydro-N-acetyl-β-muramate 1000 µM; evidence: experimental, PMID 15901686
6. N-acetyl-β-muramate 6-phosphate + H2O <=> N-acetyl-D-glucosamine-6-phosphate + (R)-lactate (EC 4.2.1.126; RXN0-4641)
   enzyme: N-acetylmuramic acid 6-phosphate etherase, encoded by murQ (b2428); Km N-acetyl-β-muramate 6-phosphate 1200 µM; evidence: experimental, PMID 15983044, 18837509. Note: The reaction appears to be reversible. A Morgan-Elson chromogen has been identified as a reaction intermediate [PMID 15983044].
7. N-acetyl-D-glucosamine-6-phosphate + H2O => D-glucosamine-6-phosphate + acetate (EC 3.5.1.25; NAG6PDEACET-RXN)
   enzyme: N-acetylglucosamine-6-phosphate deacetylase, encoded by nagA (b0677); cofactors: Zn2+; inhibited by D-glucosamine-6-phosphate (noncompetitive), acetate (competitive), β-D-fructofuranose 6-phosphate; Km acetate 20000 µM, N-acetyl-D-glucosamine-6-phosphate 100 µM, N-acetyl-D-glucosamine-6-phosphate 200 µM, N-acetyl-D-glucosamine-6-phosphate 230 µM, N-acetyl-D-glucosamine-6-phosphate 300 µM, N-acetyl-D-glucosamine-6-phosphate 400 µM, N-acetyl-D-glucosamine-6-phosphate 640 µM, N-acetyl-D-glucosamine-6-phosphate 800 µM, N-acetyl-D-glucosamine-6-phosphate 80 µM; kcat N-acetyl-D-glucosamine-6-phosphate 35 /s, N-acetyl-D-glucosamine-6-phosphate 41 /s, N-acetyl-D-glucosamine-6-phosphate 58 /s, N-acetyl-D-glucosamine-6-phosphate 92 /s, N-acetyl-D-glucosamine-6-phosphate 96 /s, N-acetyl-D-glucosamine-6-phosphate 105 /s, N-acetyl-D-glucosamine-6-phosphate 163 /s, N-acetyl-D-glucosamine-6-phosphate 177 /s; evidence: experimental, PMID 4861885, 9143339, 16630633, 16568996, 17567047. Note: The purified enzyme can catalyze the reverse reaction is measurable in vitro, but it is probably physiologically insignificant [PMID 9143339].
8. D-glucosamine-6-phosphate <=> D-glucosamine 1-phosphate (EC 5.4.2.10; 5.4.2.10-RXN)
   enzyme: phosphoglucosamine mutase, encoded by glmM (b3176); cofactors: glucosamine 1,6-diphosphate; Km α-D-glucopyranose 1-phosphate 650 µM, D-glucosamine-6-phosphate 50 µM, D-glucosamine 1-phosphate 80 µM; kcat α-D-glucopyranose 1-phosphate 0.0055 /s, D-glucosamine-6-phosphate 7.9 /s; evidence: experimental, PMID 10671448, 8550580, 10231382. Note: When assayed under conditions that did not involve coupled enzymes that utilized the products of the reaction, no formation of GlcN-1-P from GlcN-6-P could be detected, and only 10% of GlcN-1-P was converted to GlcN-6-P [PMID 10231382].  Formation of glucose-6-phosphate from glucose-1-phosphate in the presence of glucose-1,6-diphosphate occurs at a rate 1400-fold lower than the rate when utilizing the glucosamine substrates [PMID 10231382].
9. D-glucosamine 1-phosphate + acetyl-CoA => H+ + N-acetyl-α-D-glucosamine 1-phosphate + coenzyme A (EC 2.3.1.157; 2.3.1.157-RXN)
   enzyme: glucosamine-1-phosphate acetyltransferase, encoded by glmU (b3730); cofactors: Mg2+; inhibited by iodoacetamide, p-hydroxymercuribenzoate, 2-nitro-5-thiocyanobenzoate, 5,5'-dithio-bis-2-nitrobenzoate, UDP-N-acetyl-α-D-muramate, N-acetylmuramic acid 1-phosphate, N-acetyl-α-D-glucosamine 1-phosphate (competitive), N-ethylmaleimide, N-acetylmuramate; Km D-glucosamine 1-phosphate 150 µM, acetyl-CoA 600 µM; evidence: experimental, PMID 8083170, 8555230, 9733680, 10428949, 11084021. Note: There is conflicting evidence regarding inhibitors of the enzyme. [PMID 8083170] reported that UDP-N-acetylmuramate is the best inhibitor tested, leading to 89% inhibition at 0.1 mM, whereas [PMID 8555230] found no inhibition by either 0.1 mM UDP-N-acetylmuramate or 10 mM N-acetylmuramate.   The product of the reaction, GlcNAc-1-P, shows 50% inhibition at 0.1 mM [PMID 8083170].  The Km for the alternative substrates galactosamine-1-phosphate is 15 mM and for propionyl-CoA 840 µM [PMID 8555230].
10. H+ + N-acetyl-α-D-glucosamine 1-phosphate + UTP => UDP-N-acetyl-α-D-glucosamine + diphosphate (EC 2.7.7.23; NAG1P-URIDYLTRANS-RXN)
   enzyme: N-acetylglucosamine-1-phosphate uridyltransferase, encoded by glmU (b3730); cofactors: Mg2+; Km N-acetyl-α-D-glucosamine 1-phosphate 18 µM, UTP 17 µM; evidence: experimental, PMID 19904366, 8407787, 8083170, 8689233, 8555230, 9733680, 10428949, 11084021. Note: The reaction appears reversible in vitro, with the equilibrium constant estimated to be between 0.15 and 0.3. However, in vivo, the reaction is expected to be unidirectional due to the removal of diphosphate [PMID 8083170].  The substrate specificity of a truncated protein containing only the N-terminal uridyltransferase domain has been determined. Results with the full-length protein are similar [PMID 19804974].
11. UDP-N-acetyl-α-D-glucosamine + phosphoenolpyruvate => UDP-N-acetyl-α-D-glucosamine-enolpyruvate + phosphate (EC 2.5.1.7; UDPNACETYLGLUCOSAMENOLPYRTRANS-RXN)
   enzyme: UDP-N-acetylglucosamine 1-carboxyvinyltransferase, encoded by murA (b3189); inhibited by bromoacetate (irreversible), fosfomycin (irreversible), UDP-N-acetyl-α-D-glucosamine 3'-phosphate, UDP-N-acetyl-α-D-muramate (competitive); Km phosphoenolpyruvate 4 µM, phosphoenolpyruvate 1000 µM, phosphoenolpyruvate 0.4 µM, phosphoenolpyruvate 4.1 µM, UDP-N-acetyl-α-D-glucosamine 15 µM, phosphoenolpyruvate 0.4 µM; kcat UDP-N-acetyl-α-D-glucosamine 3.8 /s, UDP-N-acetyl-α-D-glucosamine 4.75 /s; evidence: experimental, PMID 4555418, 1512209, 8075064, 8075065, 8664284, 15751977, 21445328, 6222035
12. H+ + NADPH + UDP-N-acetyl-α-D-glucosamine-enolpyruvate => NADP+ + UDP-N-acetyl-α-D-muramate (EC 1.3.1.98; UDPNACETYLMURAMATEDEHYDROG-RXN)
   enzyme: UDP-N-acetylenolpyruvoylglucosamine reductase, encoded by murB (b3972); cofactors: FAD; activated by ammonium, K+; Km UDP-N-acetyl-α-D-glucosamine-enolpyruvate 12.5 µM, UDP-N-acetyl-α-D-glucosamine-enolpyruvate 20 µM, NADPH 1.6 µM, UDP-N-acetyl-α-D-glucosamine-enolpyruvate 1 µM, NADPH 19.9 µM, NADPH 22 µM; kcat UDP-N-acetyl-α-D-glucosamine-enolpyruvate 57 /s, NADPH 36 /s, NADPH 15 /s, UDP-N-acetyl-α-D-glucosamine-enolpyruvate 18 /s; evidence: experimental, PMID 17004716, 36973, 8448160, 7727397, 6222035, 8746627, 16436710, 22068704. Note: Steady-state enzyme kinetics show weak substrate inhibition by NADPH and strong substrate inhibition by UDP-N-GlcNAc-enolpyruvate [PMID 7727397].
13. L-alanyl-γ-D-glutamyl-meso-2,6-diaminopimeloyl-D-alanine + H2O => L-alanyl-γ-D-glutamyl-meso-diaminopimelate + D-alanine (EC 3.4.17.13; RXN0-5227; location: periplasmic space (sensu Gram-negative Bacteria), cytosol)
   enzyme: L,D-carboxypeptidase, encoded by ldcA (b1192); evidence: experimental, PMID 10428950, 16251288, 34933456
   follows step 3
14. UDP-N-acetyl-α-D-muramate + L-alanyl-γ-D-glutamyl-meso-diaminopimelate + ATP => H+ + UDP-N-acetyl-α-D-muramoyl-L-alanyl-γ-D-glutamyl-meso-2,6-diaminopimelate + ADP + phosphate (EC 6.3.2.45; RXN0-2361)
   enzyme: UDP-N-acetylmuramate:L-alanyl-γ-D-glutamyl-meso-diaminopimelate ligase, encoded by mpl (b4233); cofactors: Mg2+; Km L-alanyl-γ-D-glutamyl-meso-2,6-diaminopimeloyl-D-alanyl-D-alanine 51 µM, UDP-N-acetyl-α-D-muramate 250 µM, L-alanyl-γ-D-glutamyl-meso-diaminopimelate 100 µM, ATP 190 µM; kcat L-alanyl-γ-D-glutamyl-meso-2,6-diaminopimeloyl-D-alanyl-D-alanine 2.83333 /s, ATP 4.83333 /s; evidence: experimental, PMID 8808921, 17384195, 16377691, 23270797. Note: Tripeptides with lysine at the third position can be utilized with lower efficiency [PMID 16377691, 17384195]. Various additional tripeptide substrates have been tested [PMID 23270797].
   follows step 12

Genes (20): mltB, mltC, mltA, mltD, mltF, emtA, slt, ampG, amiD, ampD, nagZ, anmK, murQ, nagA, glmM, glmU, murA, murB, ldcA, mpl
